Reaction: O2 + 4,4'-Dihydroxy-alpha-methylstilbene <-> 4-Hydroxybenzaldehyde + 4'-Hydroxyacetophenone (SABIO-RK)
Pathways: Bisphenol degradation; Metabolic pathways; Microbial metabolism in diverse environments
KEGG Reaction: R06886